Pathway figure: p53 control of cellular metabolism
Paper: p53-Mediated Tumor Suppression: DNA-Damage Response and Alternative Mechanisms. Consuelo Pitolli, et al. Cancers (Basel). 2019 Dec;11(12):1983. PMC6966539, F2
Automatic matches of the figure's words to Homo sapiens gene names (unchecked): TIGAR, G6PD, F2, PDK2, SCO2

Caption: p53 control of cellular metabolism. p53 exerts a stringent control of the cellular metabolism at different level, including efficiency of glycolic pathway, mitochondrial respiration and lipid anabolism/catabolism. p53 directly controls human Tigar and GLUTs (transcriptionally) and G6PD (by protein-interaction), thus influencing the efficiency of the glycolytic flux and the related anabolic pathways. p53 exerts a control of the mitochondrial activity by influencing PDK2 and SCO2 expression. Finally, maturation of SREBP2 and the consequent activation of the cholesterol biosynthesis and fatty acids beta-oxidation are also regulated by p53 activity.
